# KDO2-lipid IV(A) palmitoleoyltransferase
KEGG ortholog K12974
Symbol: lpxP
EC: 2.3.1.242

Reactions catalysed:
- Hexadecenoyl-[acyl-carrier protein] + KDO2-lipid IVA <=> (9Z)-Hexadec-9-enoyl-KDO2-lipid IV(A) + Acyl-carrier protein (R10906)

Pathways:
- Lipopolysaccharide biosynthesis (map00540)

Functional classification:
- KEGG Orthology (KO) > Brite Hierarchies > Protein families: metabolism > Lipopolysaccharide biosynthesis proteins
- Enzymes > 2. Transferases > 2.3  Acyltransferases > 2.3.1  Transferring groups other than aminoacyl groups > 2.3.1.242  Kdo2-lipid IVA palmitoleoyltransferase
- Lipopolysaccharide biosynthesis proteins > Lipid A

Genes in model organisms:
- Escherichia coli K-12 MG1655: lpxP

Cross-references:
- COG: COG1560
- GO: 0008951

References:
- Carty SM et al. Effect of cold shock on lipid A biosynthesis in Escherichia coli. Induction At 12 degrees C of an acyltransferase specific for palmitoleoyl-acyl carrier protein. J Biol Chem 274:9677-85 (1999) doi:10.1074/jbc.274.14.9677
